Relations of Homo sapiens ARID2 in Comparative Toxicogenomics Database, through Pathway Commons
This database curates links between chemicals and genes. Its gene-to-gene pairs are inferred by rule, often only because both genes are linked to the same chemical, so the cited papers may not show a direct effect.

ARID2 has its expression controlled by CYP3A4 [PMID 33884520]; INS [PMID 28628672]; NOG [PMID 27188386].
ARID2 has its state changed by CXCL8 [PMID 25435355, 28238931]; HSPA1A [PMID 25435355, 31730894].
ARID2 is affected by (-)-demecolcine [PMID 23649840]; 3-isobutyl-1-methyl-7H-xanthine [PMID 28628672]; Aflatoxin B2 alpha [PMID 30157460]; FR900359 [PMID 37730182]; Vincristine [PMID 23649840]; aflatoxin B1 [PMID 27153756, 30157460]; aristolochic acid A [PMID 33212167]; atrazine [PMID 22378314]; benzene [PMID 19162166]; benzo[a]pyrene [PMID 25435355, 30157460]; benzo[a]pyrene diol epoxide I [PMID 19150397, 26238291]; benzo[e]pyrene [PMID 30157460]; bisphenol A [PMID 25181051, 31601247, 33243503, 36572933]; bisphenol F [PMID 28628672]; butanal [PMID 26079696]; caffeine [PMID 35688186]; cisplatin [PMID 27594783]; coumarin [PMID 35688186]; dexamethasone [PMID 28628672]; dorsomorphin [PMID 27188386]; doxorubicin [PMID 29803840]; ethyl methanesulfonate [PMID 23649840]; formaldehyde [PMID 20655997, 23649840]; hydrogen peroxide [PMID 18951874]; indometacin [PMID 28628672].
ARID2 is affected by irinotecan [PMID 18927307]; methapyrilene [PMID 30157460]; methyl methanesulfonate [PMID 23649840]; methylmercury chloride [PMID 26272509]; panobinostat [PMID 26733615]; paracetamol [PMID 26690555]; quercetin [PMID 21632981]; sunitinib [PMID 31533062]; theophylline [PMID 18951874]; trichostatin A [PMID 24935251, 26272509, 27188386, 28542535]; valproic acid [PMID 21427059, 23179753, 24383497, 24935251, 25192806, 25979313 and 5 more]; zoledronic acid [PMID 20977926].